adnp2b (ZFIN:ZDB-GENE-030131-5930)
Organism: Danio rerio
Type: Gene Ontology causal activity model

Annotated activities:
- adnp2b acts causally upstream of or within erythrocyte maturation [PMID 23071114]